MNXR135606: reaction in the MetaNetX namespace

Reaction: all-trans-zeaxanthin (MNXM1364630) = thermozeaxanthin-17 (MNXM1372479)
Not balanced or not checked.

The same reaction in each source database:
- ModelSEED rxn07424: Zeaxanthin = Thermozeaxanthin-17
